RHEA:68000: 1,1-dichloroethene + AH2 = chloroethene + chloride + A + H(+)

Left side:
- 1,1-dichloroethene: CHEBI:34031; formula C2H2Cl2, charge 0; SMILES C=C(Cl)Cl
- AH2 [hydrogen donor]: CHEBI:17499; formula H2R, charge 0; SMILES [H]*[H]
Right side:
- chloroethene: CHEBI:28509; formula C2H3Cl, charge 0; SMILES C=CCl
- chloride: CHEBI:17996; formula Cl, charge -1; SMILES [Cl-]
- A [hydrogen acceptor]: CHEBI:13193; formula R, charge 0; SMILES *
- H(+) [hydron]: CHEBI:15378; formula H, charge 1; SMILES [H+]
Reaction SMILES (left to right): C=C(Cl)Cl.[H]*[H]>>C=CCl.[Cl-].*.[H+]
Status: approved, chemically balanced.
Cross-references: MetaCyc RXN-17953

Enzymes curated in Swiss-Prot (2 proteins, 2 organisms):
- Dehalococcoides mccartyi (strain ATCC BAA-2266 / KCTC 15142 / 195) (Dehalococcoides ethenogenes (strain 195)): tceA, Trichloroethene reductive dehalogenase (Q3ZAB8; physiological direction left-to-right; experimental; PMID:10671186, PMID:11097881)
- Dehalococcoides mccartyi (strain VS): vcrA, Chloroethene reductive dehalogenase (Q69GM4; physiological direction left-to-right; experimental; PMID:15294827)

Literature: PMID:15294827, PMID:10671186
